Regulation of innate immune responses to cytosolic DNA

Organism: Homo sapiens
Source: Reactome R-HSA-3134975; GO: regulation of type I interferon production (GO:0032479)

Innate immune responses are coordinated and regulated to provide an efficient first line of defense against pathogens and at the same time to prevent host self-damage. Here we present some regulatory events involved in the detection of cytosolic nucleic acids.
Evidence (PubMed): 23706668, 19362700

Part of: Cytosolic sensors of pathogen-associated DNA
Contains the pathways:
- Regulation by TREX1

Steps, following the curated links (steps without a link are placed after those that make their inputs):

1. NLRP4 and DTX4 associate with p-S172-TBK1 within STING:TBK1:IRF3
DTX4 [cytosol] + NLRP4 [cytosol] + STING:p-S172-TBK1:IRF3 [cytoplasmic vesicle membrane] → NLRP4:DTX4:STING:p-S172-TBK1:IRF3 [cytoplasmic vesicle membrane]
NLRP4 (or NACHT, LRR and PYD domains-containing protein 4) and E3 ubiquitin-protein ligase DTX4 were reported to regulate the activation of type I interferon induced by double-stranded RNA or DNA (Cui J et al. 2012). Co-transfection with various combinations of full-length and truncated NLRP4 and DTX4 proteins in human embryonic kidney HEK293T cells, followed by IFN-signaling reporter assays and immunoassays showed that Nod domain of NLRP4 regulated TBK1 activity by recruiting DTX4 through the RING domain to the kinase domain of TBK1. The E3-ligase activity of DTX4 promoted K48-linked ubiquitination of TBK1 targeting it to the proteosomal degradation.The NLRP4 and DTX4 knockdown by siRNA in peripheral blood mononuclear cells (PBMCs) and THP-1 cells resulted in higher type I interferon production following stimulation with vesicular stomatitis virus (VSV), Sendai virus, and transfected Poly(dA:dT), which may engage various cytosolic receptors to activate IFN regulatory factor 3 (IRF3) downstream of TBK1 (Cui J et al. 2012).
Where:
  STING:p-S172-TBK1:IRF3 = complex of 2 IRF3, 2 p-S172-TBK1, STING:STING
  p-S172-TBK1: with O-phospho-L-serine at 172
  STING:STING = complex of 2 K63polyUb-STING (STING1)
  K63polyUb-STING (STING1): with ubiquitinylated lysine at 150
  NLRP4:DTX4:STING:p-S172-TBK1:IRF3 = complex of DTX4, NLRP4, STING:p-S172-TBK1:IRF3
Evidence (PubMed): 22388039
Leads to: step 2

2. DTX4 ubiquitinates p-S172-TBK1 within NLRP4:DTX4:STING:TBK1:IRF3
3 ubiquitin [cytosol] + NLRP4:DTX4:STING:p-S172-TBK1:IRF3 [cytoplasmic vesicle membrane] → STING:p-S172,K48polyUb-TBK1:IRF3 [cytoplasmic vesicle membrane] + DTX4 [cytosol] + NLRP4 [cytosol]
Enzyme or catalyst: NLRP4:DTX4:STING:p-S172-TBK1:IRF3 [cytoplasmic vesicle membrane], ubiquitin-protein transferase activity (active unit: DTX4) (EC 6.3.2.19)
NLRP4 regulate the host immune responses by recruiting E3 ubiquitin-protein ligase DTX4 to the kinase TBK1. DTX4 promotes K48-linked ubiquitination of TBK1 resulting in the degradation of TBK1 and downregulation of IFN signaling (Cui J et al. 2012).
Where:
  ubiquitin = any of RPS27A(1-76), UBA52(1-76), UBB(1-76), UBB(77-152), UBB(153-228), UBC(1-76), UBC(77-152), UBC(153-228), UBC(229-304), UBC(305-380), UBC(381-456), UBC(457-532), UBC(533-608), UBC(609-684)
  STING:p-S172,K48polyUb-TBK1:IRF3 = complex of 2 pS-172,K48polyUb-TBK1, 2 IRF3, STING:STING
  pS-172,K48polyUb-TBK1: with ubiquitinylated lysine at 670, O-phospho-L-serine at 172
Evidence (PubMed): 22388039

3. NLRP4 and DTX4 associate with p-S172-TBK1 within dsDNA:ZBP1:TBK1
DTX4 + NLRP4 + dsDNA:ZBP1:pS-172-TBK1 → NLRP4:DTX4:dsDNA:ZBP1:pS-172-TBK1
Compartment: cytosol
NLRP4 (or NACHT, LRR and PYD domains-containing protein 4) and E3 ubiquitin-protein ligase DTX4 were reported to regulate the activation of type I interferon induced by double-stranded RNA or DNA (Cui J et al. 2012). Co-transfection with various combinations of full-length and truncated NLRP4 and DTX4 proteins in human embryonic kidney HEK293T cells, followed by IFN-signaling reporter assays and immunoassays showed that Nod domain of NLRP4 regulated TBK1 activity by recruiting DTX4 through the RING domain to the kinase domain of TBK1. The E3-ligase activity of DTX4 promoted K48-linked ubiquitination of TBK1 targeting it to the proteosomal degradation.The NLRP4 and DTX4 knockdown by siRNA in peripheral blood mononuclear cells (PBMCs) and THP-1 cells resulted in higher type I interferon production following stimulation with vesicular stomatitis virus (VSV), Sendai virus, and transfected Poly(dA:dT), which may engage various cytosolic receptors to activate IFN regulatory factor 3 (IRF3) downstream of TBK1 (Cui J et al. 2012).
Where:
  dsDNA:ZBP1:pS-172-TBK1 = complex of 2 p-S172-TBK1, dsDNA:ZBP1
  dsDNA:ZBP1 = complex of ZBP1:ZBP1, ZBP1 ligand
  ZBP1:ZBP1 = complex of 2 ZBP1
  ZBP1 ligand = any of HCMV dsDNA, HSV2 dsDNA
  NLRP4:DTX4:dsDNA:ZBP1:pS-172-TBK1 = complex of DTX4, NLRP4, dsDNA:ZBP1:pS-172-TBK1
Evidence (PubMed): 22388039
Leads to: step 4

4. DTX4 ubiquitinates p-S172-TBK1 within NLRP4:DTX4:dsDNA:ZBP1:TBK1
3 ubiquitin + NLRP4:DTX4:dsDNA:ZBP1:pS-172-TBK1 → DTX4 + dsDNA:ZBP1:pS-172,K48polyUb-TBK1 + NLRP4
Compartment: cytosol
Enzyme or catalyst: NLRP4:DTX4:dsDNA:ZBP1:pS-172-TBK1, ubiquitin-protein transferase activity (active unit: DTX4) (EC 6.3.2.19)
NLRP4 regulate the host immune responses by recruiting E3 ubiquitin-protein ligase DTX4 to the kinase TBK1. DTX4 promotes K48-linked ubiquitination of TBK1 resulting in the degradation of TBK1 and downregulation of IFN signaling (Cui J et al. 2012).
Where:
  dsDNA:ZBP1:pS-172,K48polyUb-TBK1 = complex of 2 pS-172,K48polyUb-TBK1, dsDNA:ZBP1
Evidence (PubMed): 22388039

5. STING binds TRIM32 or TRIM56
MITA (STING1)(1-379) [endoplasmic reticulum membrane] + TRIM32/TRIM56 [cytosol] → STING:TRIM32/TRIM56 [endoplasmic reticulum membrane]
Tripartite motif (TRIM) family member TRIM56 was shown to interact with STING upon DNA stimulation promoting lysine 63-linked ubiquitination of STING and type I IFN induction (Tsuchida T et al. 2010). Another member of the family TRIM32 has also been implicated in K63-linked ubiquitination of STING (Zhang J et al. 2012).
Where:
  TRIM32/TRIM56 = any of TRIM32, TRIM56
  STING:TRIM32/TRIM56 = complex of MITA (STING1)(1-379), TRIM32/TRIM56
Evidence (PubMed): 22745133, 21074459
Leads to: step 6

6. STING ubiquitination by TRIM32 or TRIM56
STING:TRIM32/TRIM56 [endoplasmic reticulum membrane] + 3 ubiquitin [cytosol] → K63polyUb-STING (STING1) [endoplasmic reticulum membrane] + TRIM32/TRIM56 [cytosol]
Enzyme or catalyst: STING:TRIM32/TRIM56 [endoplasmic reticulum membrane], ubiquitin-protein transferase activity (active unit: TRIM56) (EC 6.3.2.19)
E3 ubiquitin-protein ligase TRIM32 and TRIM56 were shown to enhance type I IFN induction and cellular antiviral response by promoting K63-linked ubiquitination of STING.
Evidence (PubMed): 22745133, 21074459
Leads on, in another pathway, to: STING dimerization (in STING mediated induction of host immune responses)

7. DDX41 ubiquitination by TRIM21
DDX41 + TRIM21 + 3 ubiquitin → K48polyUb-DDX41:TRIM21
Compartment: cytosol
Enzyme or catalyst: TRIM21, ubiquitin-protein transferase activity (EC 6.3.2.19)
TRIM21 (Ro52/SSA1) is a member of the TRIM (Tripartite Motif) family of E3 ligases. E3 activity of TRIM21 was found to be a RING domain-dependent and required E2-conjugating enzymes UBE2D1/2/3/4 and UBE2E1/2 (Espinosa A et al. 2011).
TRIM21 can form a complex with DDX41 leading to the K48-linked ubiquitination and degradation of DDX41 (Zhang Z et al. 2013).
Where:
  K48polyUb-DDX41:TRIM21 = complex of TRIM21, K48polyUb-DDX41
  K48polyUb-DDX41 = any of K48polyUb-DDX41 {ubiquitinylated lysine at 115}, K48polyUb-DDX41 {ubiquitinylated lysine at 9}
Evidence (PubMed): 21862588, 23222971

Members (sub-pathways included) (15): DDX41, DTX4, IRF3, NLRP4, RPS27A, STING1, TBK1, TREX1, TRIM21, TRIM32, TRIM56, UBA52, UBB, UBC, ZBP1